Flavohaemoglobin

Functional roles, each with the reactions it catalyses.

Serine hydroxymethyltransferase (EC 2.1.2.1)
  rxn00692: H2O + Glycine + 5-10-Methylenetetrahydrofolate <=> L-Serine + Tetrahydrofolate
Flavohemoprotein (Hemoglobin-like protein) (Flavohemoglobin) (Nitric oxide dioxygenase) (EC 1.14.12.17)
  rxn03990: NADH + 2 O2 + 2 NO => NAD + H+ + 2 Nitrate
  rxn03991: NADPH + 2 O2 + 2 NO => NADP + H+ + 2 Nitrate
3-phenylpropionate dioxygenase, alpha subunit (EC 1.14.12.19)
  rxn04597: NADH + O2 + H+ + Phenylpropanoate => NAD + cis-3-(3-carboxyethyl)-3,5-cyclohexadiene-1,2-diol
  rxn04598: NADH + O2 + H+ + (E)-Cinnamate => NAD + cis-3-(3-Carboxyethenyl)-3,5-cyclohexadiene-1,2-diol
3-phenylpropionate dioxygenase, beta subunit (EC 1.14.12.19)
  rxn04597: NADH + O2 + H+ + Phenylpropanoate => NAD + cis-3-(3-carboxyethyl)-3,5-cyclohexadiene-1,2-diol
  rxn04598: NADH + O2 + H+ + (E)-Cinnamate => NAD + cis-3-(3-Carboxyethenyl)-3,5-cyclohexadiene-1,2-diol
2,3-dihydroxy-2,3-dihydro-phenylpropionate dehydrogenase (EC 1.3.1.-)
  rxn04599: NAD + cis-3-(3-carboxyethyl)-3,5-cyclohexadiene-1,2-diol => NADH + H+ + 2,3-Dihydroxyphenylpropanoate
  rxn04600: NAD + cis-3-(3-Carboxyethenyl)-3,5-cyclohexadiene-1,2-diol => NADH + H+ + 2,3-dihydroxicinnamic acid
Cysteine desulfurase (EC 2.8.1.7)
  rxn09310: ATP + L-Tyrosine + L-Cysteine + 1-deoxy-D-xylulose5-phosphate => H2O + CO2 + PPi + AMP + L-Alanine + H+ + 4-Methyl-5--2-phosphoethyl-thiazole + 4-Hydroxy-benzylalcohol
Cytochrome O ubiquinol oxidase subunit I (EC 1.10.3.-)
  rxn10113: 0.5 O2 [inside] + 2.5 H+ [inside] + Ubiquinol-8 [inside] => H2O [inside] + 2.5 H+ [outside] + Ubiquinone-8 [inside]
  rxn10806: 0.5 O2 [inside] + 2 H+ [inside] + Menaquinol 8 [inside] => H2O [inside] + 2 H+ [outside] + Menaquinone 8 [inside]
Cytochrome O ubiquinol oxidase subunit II (EC 1.10.3.-)
  rxn10113: 0.5 O2 [inside] + 2.5 H+ [inside] + Ubiquinol-8 [inside] => H2O [inside] + 2.5 H+ [outside] + Ubiquinone-8 [inside]
  rxn10806: 0.5 O2 [inside] + 2 H+ [inside] + Menaquinol 8 [inside] => H2O [inside] + 2 H+ [outside] + Menaquinone 8 [inside]
Cytochrome O ubiquinol oxidase subunit III (EC 1.10.3.-)
  rxn10113: 0.5 O2 [inside] + 2.5 H+ [inside] + Ubiquinol-8 [inside] => H2O [inside] + 2.5 H+ [outside] + Ubiquinone-8 [inside]
  rxn10806: 0.5 O2 [inside] + 2 H+ [inside] + Menaquinol 8 [inside] => H2O [inside] + 2 H+ [outside] + Menaquinone 8 [inside]
Cytochrome O ubiquinol oxidase subunit IV (EC 1.10.3.-)
  rxn10113: 0.5 O2 [inside] + 2.5 H+ [inside] + Ubiquinol-8 [inside] => H2O [inside] + 2.5 H+ [outside] + Ubiquinone-8 [inside]
  rxn10806: 0.5 O2 [inside] + 2 H+ [inside] + Menaquinol 8 [inside] => H2O [inside] + 2 H+ [outside] + Menaquinone 8 [inside]
Nitric-oxide reductase (EC 1.7.99.7), quinol-dependent
  rxn11932: Quinol + 2 NO => H2O + Chinone + Nitrous oxide
3-phenylpropionate dioxygenase ferredoxin subunit
  rxn04597: NADH + O2 + H+ + Phenylpropanoate => NAD + cis-3-(3-carboxyethyl)-3,5-cyclohexadiene-1,2-diol
3-phenylpropionate dioxygenase ferredoxin--NAD(+) reductase component (EC 1.18.1.3)
  rxn04597: NADH + O2 + H+ + Phenylpropanoate => NAD + cis-3-(3-carboxyethyl)-3,5-cyclohexadiene-1,2-diol
Heme ABC type transporter HtsABC, heme-binding protein
  rxn05148: H2O [inside] + ATP [inside] + Heme [outside] => ADP [inside] + Phosphate [inside] + Heme [inside] + H+ [inside]
  rxn05188: H2O [inside] + ATP [inside] + Ferrichrome [outside] => ADP [inside] + Phosphate [inside] + H+ [inside] + Ferrichrome [inside]
Heme O synthase, protoheme IX farnesyltransferase (EC 2.5.1.-) COX10-CtaB
  rxn08707: H2O + Heme + Farnesyldiphosphate <=> PPi + hemeO
Ferric hydroxamate ABC transporter (TC 3.A.1.14.3), ATP-binding protein FhuC
  rxn05188: H2O [inside] + ATP [inside] + Ferrichrome [outside] => ADP [inside] + Phosphate [inside] + H+ [inside] + Ferrichrome [inside]
Iron compound ABC uptake transporter ATP-binding protein
  rxn05188: H2O [inside] + ATP [inside] + Ferrichrome [outside] => ADP [inside] + Phosphate [inside] + H+ [inside] + Ferrichrome [inside]
Iron(III) dicitrate transport system permease protein fecD (TC 3.A.1.14.1)
  rxn05189: H2O [inside] + ATP [inside] + Fe(III)dicitrate [outside] => ADP [inside] + Phosphate [inside] + H+ [inside] + Fe(III)dicitrate [inside]
  rxn05557: H2O [inside] + ATP [inside] + 2 Citrate [outside] + Fe+3 [outside] <=> ADP [inside] + Phosphate [inside] + H+ [inside] + 2 Citrate [inside] + Fe+3 [inside]
Iron(III) dicitrate transport system, periplasmic iron-binding protein FecB (TC 3.A.1.14.1)
  rxn05189: H2O [inside] + ATP [inside] + Fe(III)dicitrate [outside] => ADP [inside] + Phosphate [inside] + H+ [inside] + Fe(III)dicitrate [inside]
  rxn05557: H2O [inside] + ATP [inside] + 2 Citrate [outside] + Fe+3 [outside] <=> ADP [inside] + Phosphate [inside] + H+ [inside] + 2 Citrate [inside] + Fe+3 [inside]
Iron(III) dicitrate transport ATP-binding protein FecE (TC 3.A.1.14.1)
  rxn05557: H2O [inside] + ATP [inside] + 2 Citrate [outside] + Fe+3 [outside] <=> ADP [inside] + Phosphate [inside] + H+ [inside] + 2 Citrate [inside] + Fe+3 [inside]
Probable 3-phenylpropionic acid transporter
  rxn10133: H+ [outside] + Phenylpropanoate [outside] <=> H+ [inside] + Phenylpropanoate [inside]

Class: Stress Response